Protein lipoylation via endogenous pathway in Psychrobacter sp. (strain PRwf-1)

Class: Protein modification

Sub-pathway: protein N(6)-(lipoyl)lysine from octanoyl-[acyl-carrier-protein]
Step 2 of 2: Lipoyl synthase, gene lipA (PsycPRwf_0899), UniProt A5WDV8, EC 2.8.1.8
  [[Fe-S] cluster scaffold protein carrying a second [4Fe-4S](2+) cluster] + N(6)-octanoyl-L-lysyl-[protein] + 2 oxidized [2Fe-2S]-[ferredoxin] + 2 S-adenosyl-L-methionine + 4 H(+) = [[Fe-S] cluster scaffold protein] + N(6)-[(R)-dihydrolipoyl]-L-lysyl-[protein] + 4 Fe(3+) + 2 hydrogen sulfide + 2 5'-deoxyadenosine + 2 L-methionine + 2 reduced [2Fe-2S]-[ferredoxin] [RHEA:16585]
  Cofactors: [4Fe-4S] cluster
  Location: Cytoplasm
  Evidence for the pathway: by sequence model
